EC 2.4.1.41: polypeptide N-acetylgalactosaminyltransferase (BRENDA) (part 4 of 8)
Reaction: UDP-N-acetyl-alpha-D-galactosamine + polypeptide = UDP + N-acetyl-alpha-D-galactosaminyl-polypeptide

Bennett, E.P.; Hassan, H.; Clausen, H. cDNA cloning and expression of a novel human UDP-N-acetyl-alpha-D-galactosaminyltransferase (1996), J. Biol. Chem., 271, 17006-17012.
Organisms: Homo sapiens
Protein: GALNT3 (Q14435)
Source tissue: pancreas; testis
Names used: ppGaNTase-T3; UDP-N-acetyl-alpha-D-galactosaminyltransferase

Ten hagen, K.G.; Hagen, F.K.; Balys, M.; Beres, T.M.; van Wuyckhuyse, B.; Tabak, L.A. Cloning and expression of a novel, tissue specifically expressed member of the UDP-GalNAc:polypeptide N-acetylgalactosaminyltransferase family (1998), J. Biol. Chem., 273, 27749-27754.
Organisms: Rattus norvegicus
Protein: Galnt5 (O88422)
Substrates and products: UDP-N-acetyl-D-galactosamine + PTTDSTTPAPTTK -> UDP + ? (enzyme form ppGaNTase-T1); UDP-N-acetyl-D-galactosamine + PTTDSTTPAPTTK -> UDP + ? (enzyme form ppGaNTase-T3); UDP-N-acetyl-D-galactosamine + PTTDSTTPAPTTK -> UDP + ? (enzyme form ppGaNTase-T4); UDP-N-acetyl-D-galactosamine + PTTDSTTPAPTTK -> UDP + ? (enzyme form ppGaNTase-T5)
KM: 0.042 mM for PTTDSTTPAPTTK (enzyme form ppGaNTase-1); 0.113 mM for PTTDSTTPAPTTK (enzyme form ppGaNTase-T5); 0.229 mM for PTTDSTTPAPTTK (enzyme form ppGaNTase-3); 1.02 mM for PTTDSTTPAPTTK (enzyme form ppGaNTase-T4)
Source tissue: colon; stomach; sublingual gland
Names used: ppGaNTase-T1; ppGaNTase-T3; ppGaNTase-T4; ppGaNTase-T5; UDP-GalNAc:polypeptide N-acetylgalactosaminyltransferase

Bennett, R.P.; Hassan, H.; Mandel, U.; Mirgorodskaya, E.; et al. Cloning of human UDP-N-acetyl-alpha-D-galactosamine:polypeptide N-acetylgalactosaminyltransferase that complements other GalNAc-transferases in complete O-glycosylation of the MUC1 tandem repeat (1998), J. Biol. Chem., 273, 30472-30481.
Organisms: Homo sapiens
Protein: GALNT2 (Q10471), GALNT1 (Q10472), GALNT4 (Q8N4A0)
Substrates and products: 5 UDP-N-acetyl-D-galactosamine + DSTTPAPTTK -> 5 UDP + N-acetyl-D-galactosaminylated DSTTPAPTTK (mucin derived substrate); 5 UDP-N-acetyl-D-galactosamine + DSTTPAPTTK -> 5 UDP + N-acetyl-D-galactosaminylated DSTTPAPTTK (mucin derived substrate, acceptor substrate); UDP-N-acetyl-D-galactosamine + Ac-CIRIQRGPGRAFVTIGKIGNMR -> UDP + N-acetyl-D-galactosaminylated Ac-CIRIQRGPGRAFVTIGKIGNMR; UDP-N-acetyl-D-galactosamine + Ac-PFVTHPGYD -> UDP + N-acetyl-D-galactosaminylated Ac-PFVTHPGYD; UDP-N-acetyl-D-galactosamine + Ac-QATEYEYLDYDFLPETEPPEM -> UDP + N-acetyl-D-galactosaminylated Ac-QATEYEYLDYDFLPETEPPEM; UDP-N-acetyl-D-galactosamine + Ac-QATEYEYLDYDFLPETEPPEM -> UDP + N-acetyl-D-galactosaminylated Ac-QATEYEYLDYDFLPETEPPEM (acceptor substrate); UDP-N-acetyl-D-galactosamine + AHGVTSAPDTR -> UDP + N-acetyl-D-galactosaminylated AHGVTSAPDTR; UDP-N-acetyl-D-galactosamine + CPPTPSATTPAPPSSSAPPETTAA -> UDP + N-acetyl-D-galactosaminylated CPPTPSATTPAPPSSSAPPETTAA (mucin derived substrate); UDP-N-acetyl-D-galactosamine + CPPTPSATTPAPPSSSAPPETTAA -> UDP + N-acetyl-D-galactosaminylated CPPTPSATTPAPPSSSAPPETTAA (mucin derived substrate, acceptor substrate); UDP-N-acetyl-D-galactosamine + PRFQDSSSSKAPPPSLPSPSRLPG -> UDP + N-acetyl-D-galactosaminylated PRFQDSSSSKAPPPSLPSPSRLPG; UDP-N-acetyl-D-galactosamine + PTTTPISTTTMVTPTPTPTC -> UDP + N-acetyl-D-galactosaminylated PTTTPISTTTMVTPTPTPTC (mucin derived substrate); UDP-N-acetyl-D-galactosamine + QATEYEYLDYDFLPEC -> UDP + N-acetyl-D-galactosaminylated QATEYEYLDYDFLPEC; UDP-N-acetyl-D-galactosamine + RPAPGSTAPPA -> UDP + N-acetyl-D-galactosaminylated RPAPGSTAPPA; UDP-N-acetyl-D-galactosamine + TAPPAHGVTSAPDTRPAPGSTAPP -> UDP + N-acetyl-D-galactosaminylated TAPPAHGVTSAPDTRPAPGSTAPP; UDP-N-acetyl-D-galactosamine + TAPPAHGVTSAPDTRPAPGSTAPP -> UDP + N-acetyl-D-galactosaminylated TAPPAHGVTSAPDTRPAPGSTAPP (acceptor substrate)
KM: 0.01 mM for UDP-GalNAc; 0.01 mM for CPPTPSATTPAPPSSSAPPETTAA; 0.015 mM for CPPTPSATTPAPPSSSAPPETTAA; 0.029 mM for UDP-GalNAc; 0.04 mM for CPPTPSATTPAPPSSSAPPETTAA; 0.062 mM for UDP-GalNAc; 0.07 mM for DSTTPAPTTK; 0.16 mM for UDP-GalNAc (determination of Km for UDP-GalNAc is performed with saturating concentration of CPPTPSATTPAPPSSSAPPETTAA as substrate. No incorporation is found with UDP-Gal or UDP-GlcNAc); 0.46 mM for DSTTPAPTTK; 0.48 mM for CPPTPSATTPAPPSSSAPPETTAA; 0.85 mM for DSTTPAPTTK; 2.19 mM for DSTTPAPTTK
Source tissue: adrenal cortex (Northern blot analysis of human tissues); adrenal medulla (Northern blot analysis of human tissues); bone marrow (Northern blot analysis of human tissues); brain (Northern blot analysis of human tissues); colon (Northern blot analysis of human tissues); heart (Northern blot analysis of human tissues); intestine (Northern blot analysis of human tissues); kidney (Northern blot analysis of human tissues); leukocyte (Northern blot analysis of human tissues); liver (Northern blot analysis of human tissues); lung (Northern blot analysis of human tissues); lymph node (Northern blot analysis of human tissues); MKN-45 cell (gastric carcinoma cell line); MKN45 cell (gastric carcinoma cell line); Northern analysis of human organs revealed a wide expression pattern; muscle (Northern blot analysis of human tissues); ovary (Northern blot analysis of human tissues); pancreas (Northern blot analysis of human tissues); placenta (Northern blot analysis of human tissues); prostate gland (Northern blot analysis of human tissues); salivary gland (immunohistology with a monoclonal antibody shows the expected Golgi-like localization in salivary glands); small intestine (Northern blot analysis of human tissues); spleen (Northern blot analysis of human tissues); stomach (Northern blot analysis of human tissues); submandibular gland; testis (Northern blot analysis of human tissues); thymus (Northern blot analysis of human tissues); thyroid gland (Northern blot analysis of human tissues); vermiform appendix (Northern blot analysis of human tissues)
Variants: linkage analysis of GalNAc-T4 with the base pair G1516A substitution
Cloning: expressed in Sf9 cells or in a stably transfected Chinese hamster ovary cell line exhibited a unique acceptor substrate specificity; expressed in Sf9 cells, expressed in a stably transfected Chinese hamster ovary cell line exhibited a unique acceptor substrate specificity, expressed in High Five cells
Names used: GalNAc-T1; GalNAc-T2; GalNAc-T3; GalNAc-T4; GalNAc-transferase; UDP-N-acetyl-alpha-D-galactosamine:polypeptide N-acetylgalactosaminyltransferase

Bennett, E.P.; Hassan, H.; Mandel, U.; Hollingsworth, M.A.; Akisawa, N.; Ikematsu, Y.; Merkx, G.; van Kessel, A.G.; Olofsson, S.; Clausen, H. Cloning and characterization of a close homologue of human UDP-N-acetyl-alpha-D-galactosamine:polypeptide N-acetylgalactosaminyltransferase-T3, designated GalNAc-T6 (1999), J. Biol. Chem., 274, 25362-25370.
Organisms: Homo sapiens
Protein: GALNT6 (Q8NCL4)
Source tissue: placenta; trachea
Names used: GalNAc-T6; ppGaNTase-T6

Sschwientek, T.; Bennett, E.P.; Flores, C.; et al. Functional conservation of subfamilies of putative UDP-N-acetylgalactosamine:polypeptide N-acetylgalactosaminyltransferases in Drosophila, Caenorhabditis elegans and mammals (2002), J. Biol. Chem., 277, 22623-22638.
Organisms: Homo sapiens
Protein: GALNT11 (Q8NCW6)
Source tissue: kidney (tubules, no activity in glomeruli); renal tubule
Names used: ppGaNTase-T11

Ten Hagen, K.G.; Tran, D.T.; Gerken, T.A.; Stein, D.S.; Zhang, Z. Functional characterization and expression analysis of members of the UDP-GalNAc:polypeptide N-acetylgalactosaminyltransferase family from Drosophila melanogaster (2003), J. Biol. Chem., 278, 35039-35048.
Organisms: Drosophila melanogaster
Protein: Pgant6 (Q6WV16), Pgant5 (Q6WV17), Pgant2 (Q6WV19), Pgant1 (Q6WV20), Pgant4 (Q8IA42), Pgant7 (Q8MV48), Pgant3 (Q9Y117) (enzyme form PGANT8; Pgant6 (Q6WV16): enzyme form PGANT6; Pgant5 (Q6WV17): enzyme form PGANT1; Pgant1 (Q6WV20): enzyme form PGANT1; Pgant4 (Q8IA42): enzyme form PGANT4; Pgant7 (Q8MV48): enzyme form PGANT7; Pgant3 (Q9Y117): enzyme form PGANT3)
Substrates and products: UDP-N-acetyl-D-galactosamine + GKPRPYSPRPTSHPRPIRV -> UDP + ? (i.e. drosocin, low activity, enzyme form PGANT8); UDP-N-acetyl-D-galactosamine + GTTPSPVPTTSTTSAP -> UDP + ? (i.e. MUC5AC); UDP-N-acetyl-D-galactosamine + GTTPSPVPTTSTTSAP -> UDP + ? (i.e. MUC5AC, enzyme form PGANT4); UDP-N-acetyl-D-galactosamine + GTTPSPVPTTSTTSAP -> UDP + ? (i.e. MUC5AC, low activity enzyme form PGANT6); UDP-N-acetyl-D-galactosamine + GTTPSPVPTTSTTSAP -> UDP + ? (i.e. MUC5AC, low activity, enzyme form PGANT8); UDP-N-acetyl-D-galactosamine + GTTPSPVPTTSTTSAP -> UDP + ? (i.e. MUC5AC, very low activity, enzyme form PGANT3); UDP-N-acetyl-D-galactosamine + mucin MUC4AC-13 -> UDP + ? (enzyme form PGANT2); UDP-N-acetyl-D-galactosamine + mucin MUC5AC-3 -> UDP + ? (enzyme form PGANT2); UDP-N-acetyl-D-galactosamine + mucin MUC5AC-3 -> UDP + ? (enzyme form PGANT4); UDP-N-acetyl-D-galactosamine + mucin MUC5AC-3 -> UDP + ? (enzyme form PGANT6); UDP-N-acetyl-D-galactosamine + mucin MUC5AC-3 -> UDP + ? (enzyme form PGANT7); UDP-N-acetyl-D-galactosamine + mucin MUC5AC-3 -> UDP + ? (enzyme form PGANT8); UDP-N-acetyl-D-galactosamine + mucin MUC5AC-3 -> UDP + ? (high activity, enzyme form PGANT5); UDP-N-acetyl-D-galactosamine + mucin MUC5AC-3 -> UDP + ? (PGANT1); UDP-N-acetyl-D-galactosamine + mucin MUC5AC-3 -> UDP + ? (very low activity, enzyme form PGANT3); UDP-N-acetyl-D-galactosamine + mucin MUC5AC-3/13 -> UDP + ? (enzyme form PGANT8); UDP-N-acetyl-D-galactosamine + mucin MUC5AC-3/13 -> UDP + ? (high activity, enzyme form PGANT4); UDP-N-acetyl-D-galactosamine + mucin MUC5AC-3/13 -> UDP + ? (high activity, enzyme form PGANT5); UDP-N-acetyl-D-galactosamine + mucin MUC5AC-3/13 -> UDP + ? (high activity, enzyme form PGANT7); UDP-N-acetyl-D-galactosamine + mucin MUC5AC-3/13 -> UDP + ? (low activity, enzyme form PGANT2); UDP-N-acetyl-D-galactosamine + mucin MUC5AC-3/13 -> UDP + ? (preferred substrate, enzyme form PGANT4); UDP-N-acetyl-D-galactosamine + mucin MUC5AX-13 -> UDP + ? (enzyme form PGANT4); UDP-N-acetyl-D-galactosamine + mucin MUC5AX-13 -> UDP + ? (enzyme form PGANT6); UDP-N-acetyl-D-galactosamine + mucin MUC5AX-13 -> UDP + ? (enzyme form PGANT8); UDP-N-acetyl-D-galactosamine + mucin MUC5AX-13 -> UDP + ? (high activity, enzyme form PGANT5); UDP-N-acetyl-D-galactosamine + mucin MUC5AX-13 -> UDP + ? (low activity, enzyme form PGANT7); UDP-N-acetyl-D-galactosamine + PDTRPAPGSTAPPAC -> UDP + ? (i.e. MUC1b); UDP-N-acetyl-D-galactosamine + PDTRPAPGSTAPPAC -> UDP + ? (i.e. MUC1b, enzyme form PGANT4); UDP-N-acetyl-D-galactosamine + PDTRPAPGSTAPPAC -> UDP + ? (i.e. MUC1b, low activity, enzyme form PGANT2); UDP-N-acetyl-D-galactosamine + PDTRPAPGSTAPPAC -> UDP + ? (i.e. MUC1b, low activity, enzyme form PGANT6); UDP-N-acetyl-D-galactosamine + PDTRPAPGSTAPPAC -> UDP + ? (i.e. MUC1b, low activity, enzyme form PGANT8); UDP-N-acetyl-D-galactosamine + PSTPPTPSPSTPPTPSPS -> UDP + ? (i.e. IgAh); UDP-N-acetyl-D-galactosamine + PSTPPTPSPSTPPTPSPS -> UDP + ? (i.e. IgAh, low activity, enzyme form PGANT2); UDP-N-acetyl-D-galactosamine + PSTPPTPSPSTPPTPSPS -> UDP + ? (i.e. IgAh, low activity, enzyme form PGANT8); UDP-N-acetyl-D-galactosamine + PSTPPTPSPSTPPTPSPS -> UDP + ? (i.e. IgAh, very low activity, enzyme form PGANT3); UDP-N-acetyl-D-galactosamine + PTTDSTTPAPTTK -> UDP + ? (enzyme form PGANT2); UDP-N-acetyl-D-galactosamine + PTTDSTTPAPTTK -> UDP + ? (enzyme form PGANT3); UDP-N-acetyl-D-galactosamine + PTTDSTTPAPTTK -> UDP + ? (i.e. EA2, enzyme form PGANT4); UDP-N-acetyl-D-galactosamine + PTTDSTTPAPTTK -> UDP + ? (i.e. EA2, enzyme form PGANT6); UDP-N-acetyl-D-galactosamine + PTTDSTTPAPTTK -> UDP + ? (i.e. EA2, enzyme form PGANT8); UDP-N-acetyl-D-galactosamine + PTTDSTTPAPTTK -> UDP + ? (i.e. EA2, glycosylation at threonines 7, 11, and 12, enzyme form PGANT1); UDP-N-acetyl-D-galactosamine + PTTDSTTPAPTTK -> UDP + ? (i.e. EA2, high activity, glycosylation at threonines 7, 11, and 12, enzyme form PGANT1); UDP-N-acetyl-D-galactosamine + SPTTSTPISSTPQPTS -> UDP + ? (i.e. rMUC-2, enzyme form PGANT2)
Substrates and products: UDP-N-acetyl-D-galactosamine + SPTTSTPISSTPQPTS -> UDP + ? (i.e. rMUC-2, enzyme form PGANT4); UDP-N-acetyl-D-galactosamine + SPTTSTPISSTPQPTS -> UDP + ? (i.e. rMUC-2, high activity); UDP-N-acetyl-D-galactosamine + SPTTSTPISSTPQPTS -> UDP + ? (i.e. rMUC-2, low activity. enzyme form PGANT6)
Names used: PGANT1; PGANT2; PGANT3; PGANT4; PGANT5; PGANT6; PGANT7; PGANT8

Casaravilla, C.; Freire, T.; Malgor, R.; Medeiros, A.; Osinaga, E.; Carmona, C. Mucin-type O-glycosylation in helminth parasites from major taxonomic groups: evidence for widespread distribution of the Tn antigen (GalNAc-Ser/Thr) and identification of UDP-GalNAc:polypeptide N-acetylgalactosaminyltransferase activity (2003), J. Parasitol., 89, 709-714.
Organisms: Echinococcus granulosus, Fasciola hepatica, Toxocara canis
Substrates and products: UDP-N-acetyl-D-galactosamine + HGVTSAPDTRP -> UDP + ? (i.e. Muc1) [Echinococcus granulosus, Fasciola hepatica, Toxocara canis]; UDP-N-acetyl-D-galactosamine + PTTTPITTTTTV -> UDP + ? (i.e. Muc2) [Echinococcus granulosus, Fasciola hepatica, Toxocara canis]; UDP-N-acetyl-D-galactosamine + VLTTTATTPTA -> UDP + ? (i.e. Muc5B) [Echinococcus granulosus, Fasciola hepatica, Toxocara canis]
Names used: UDP-GalNAc:polypeptide N-acetylgalactosaminyltransferase [Echinococcus granulosus, Fasciola hepatica, Toxocara canis]

Sangadala, S.; Swain, J.B.; McNear, A.; Mendicino, J. Cloning, expression and properties of porcine trachea UDP-GalNAc:polypeptide N-acetylgalactosaminyl transferase (2004), Mol. Cell. Biochem., 266, 117-126.
Organisms: Sus scrofa
Substrates and products: UDP-N-acetyl-D-galactosamine + GAGPGTXASSVGVTGAPGSG -> UDP + ? (low activity); UDP-N-acetyl-D-galactosamine + GSPAGDVGAPAVDSGASQAAG -> UDP + ? (low activity); UDP-N-acetyl-D-galactosamine + LGEPLGLAPSSSP -> UDP + ? (low activity); UDP-N-acetyl-D-galactosamine + PGLPPTTPAVTTTATP -> UDP + ?; UDP-N-acetyl-D-galactosamine + SVLVLTTVSVPPSPASAGPSV -> UDP + ?; UDP-N-acetyl-D-galactosamine + TVPVTGPTAPALVQSVTPPT -> UDP + ?; UDP-N-acetyl-D-galactosamine + VPETASSKTATGDSFS -> UDP + ?
Specific activity: 2.08 µmol/min/mg (recombinant enzyme)
Source tissue: trachea
Cloning: expression in COS7 cells with an N-terminal hexahistidine tag
Purification: recombinant enzyme
Names used: UDP-GalNAc:polypeptide N-acetylgalactosaminyl transferase

Fritz, T.A.; Hurley, J.H.; Trinh, L.B.; Shiloach, J.; Tabak, L.A. The beginnings of mucin biosynthesis: the crystal structure of UDP-GalNAc:polypeptide alpha-N-acetylgalactosaminyltransferase-T1 (2004), Proc. Natl. Acad. Sci. USA, 101, 15307-15312.
Organisms: Mus musculus
Protein: Galnt1 (O08912)
Natural substrates and products: UDP-N-acetyl-D-galactosamine + polypeptide -> UDP + N-acetyl-D-galactosaminyl-polypeptide (initiates the formation of mucin-type, O-linked glycans by catalyzing the transfer of alpha-N-acetylgalactosamine from UDP-GalNAc to Ser or Thr residues of core proteins to form the Tn antigen (GalNAc-alpha-1-O-Ser/Thr))
Metals and ions: Mn2+ (ion complexed by invariant D209 and H211 of the DXH motif and by invariant H344)
Crystal structure: crystals of mppGaNTase-T1 (without maltose-binding protein) are grown by hanging drop vapor diffusion at room temperature
Cloning: ppGaNTase-T1 (mppGaNTase-T1) is expressed as a fusion protein with maltose-binding protein at the N terminus and residues 42559 of mppGaNTase-T1 at the C terminus separated by a tobacco etch virus protease recognition sequence. The fusion protein is expressed in Pichia pastoris
Names used: pp-GaNTase; ppGaNTase-T1; UDP-GalNAc:polypeptide alpha-N-acetylgalactosaminyltransferase-T1

Duclos, S.; Da Silva, P.; Vovelle, F.; Piller, F.; Piller, V. Characterization of the UDP-N-acetylgalactosamine binding domain of bovine polypeptide alphaN-acetylgalactosaminyltransferase T1 (2004), Protein Eng. Des. Sel., 17, 635-646.
Organisms: Bos taurus
Substrates and products: UDP-N-acetyl-D-galactosamine + STPSTPSTPSTPSTP -> UDP + ?
Metals and ions: Mn2+ (in coordination both with the phosphates of UDP and the DXH motif of the enzyme)
KM: 0.008 mM for UDP-N-acetyl-D-galactosamine (pH 6.5, 37°C, wild-type enzyme); 0.014 mM for UDP-N-acetyl-D-galactosamine (pH 6.5, 37°C, mutant enzyme W129F); 0.017 mM for UDP-N-acetyl-D-galactosamine (pH 6.5, 37°C, mutant enzyme W129R); 0.029 mM for UDP-N-acetyl-D-galactosamine (pH 6.5, 37°C, mutant enzyme W129A); 0.044 mM for UDP-N-acetyl-D-galactosamine (pH 6.5, 37°C, mutant enzyme N126A); 0.2 mM for STPSTPSTPSTPSTP (pH 6.5, 37°C, mutant enzyme W129R); 0.205 mM for STPSTPSTPSTPSTP (pH 6.5, 37°C, mutant enzyme W129F); 0.25 mM for STPSTPSTPSTPSTP (pH 6.5, 37°C, wild-type enzyme); 0.41 mM for STPSTPSTPSTPSTP (pH 6.5, 37°C, mutant enzyme N126A); 0.65 mM for STPSTPSTPSTPSTP (pH 6.5, 37°C, mutant enzyme W129A)
kcat: 0.8 s-1 for UDP-N-acetyl-D-galactosamine (pH 6.5, 37°C, mutant enzyme W129A); 0.8 s-1 for STPSTPSTPSTPSTP (pH 6.5, 37°C, mutant enzyme W129A); 2.43 s-1 for UDP-N-acetyl-D-galactosamine (pH 6.5, 37°C, mutant enzyme W129F); 2.43 s-1 for STPSTPSTPSTPSTP (pH 6.5, 37°C, mutant enzyme W129F); 2.53 s-1 for UDP-N-acetyl-D-galactosamine (pH 6.5, 37°C, mutant enzyme N126A); 2.53 s-1 for STPSTPSTPSTPSTP (pH 6.5, 37°C, mutant enzyme N126A); 2.79 s-1 for UDP-N-acetyl-D-galactosamine (pH 6.5, 37°C, mutant enzyme W129R); 2.79 s-1 for STPSTPSTPSTPSTP (pH 6.5, 37°C, mutant enzyme W129R); 3.47 s-1 for UDP-N-acetyl-D-galactosamine (pH 6.5, 37°C, wild-type enzyme); 3.47 s-1 for STPSTPSTPSTPSTP (pH 6.5, 37°C, wild-type enzyme)
Variants: D209A (inactive mutant enzyme); F124A (inactive mutant enzyme); L189A (inactive mutant enzyme); N126A (the turnover number for UDP-N-acetyl-D-galactosamine and STPSTPSTPSTPSTP is 1.4fold lower than the wild-type value, the KM-value for UDP-N-acetyl-D-galactosamine is 5.5fold higher than the wild-type value, the KM-value for STPSTPSTPSTPSTP is 1.6fold higher than the wild-type value); R193A (inactive mutant enzyme); W129A (the turnover number for UDP-N-acetyl-D-galactosamine and STPSTPSTPSTPSTP is 4.3fold lower than the wild-type value, the KM-value for UDP-N-acetyl-D-galactosamine is 3.5fold higher than the wild-type value, the KM-value for STPSTPSTPSTPSTP is 2.6fold higher than the wild-type value); W129F (the turnover number for UDP-N-acetyl-D-galactosamine and STPSTPSTPSTPSTP is 1.4fold lower than the wild-type value, the KM-value for UDP-N-acetyl-D-galactosamine is 1.8fold higher than the wild-type value, the KM-value for STPSTPSTPSTPSTP is 1.2fold lower than the wild-type value); W129R (the turnover number for UDP-N-acetyl-D-galactosamine and STPSTPSTPSTPSTP is 1.2fold lower than the wild-type value, the KM-value for UDP-N-acetyl-D-galactosamine is 2.1fold higher than the wild-type value, the KM-value for STPSTPSTPSTPSTP is 1.2fold lower than the wild-type value)
Cloning: expression in Escherichia coli
Purification: recombinant enzyme
Names used: ppGaNTase; UDP-GalNAc:polypeptide alphaN-acetylgalactosaminyltransferase

Fritz, T.A.; Raman, J.; Tabak, L.A. Dynamic association between the catalytic and lectin domains of human UDP-GalNAc:polypeptide alpha-N-acetylgalactosaminyltransferase-2 (2006), J. Biol. Chem., 281, 8613-8619.
Organisms: Homo sapiens
Crystal structure: hanging drop vapor diffusion at room temperature. X-ray crystal structures of the enzyme bound to the product UDP at 2.75 A resolution and to UDP and an acceptor peptide substrate EA2 (PTTDSTTPAPTTK) at 1.64 A resolution
Names used: UDP-GalNAc:polypeptide alpha-N-acetylgalactosaminyltransferase-2

Brooks, S.A.; Carter, T.M.; Bennett, E.P.; Clausen, H.; Mandel, U. Immunolocalisation of members of the polypeptide N-acetylgalactosaminyl transferase (ppGalNAc-T) family is consistent with biologically relevant altered cell surface glycosylation in breast cancer (2007), Acta Histochem., 109, 273-284.
Organisms: Homo sapiens
Protein: GALNT2 (Q10471), GALNT1 (Q10472), GALNT3 (Q14435), GALNT4 (Q8N4A0), GALNT6 (Q8NCL4) (GALNT2 (Q10471): ppGalNAc-T2; GALNT1 (Q10472): ppGalNAc-T1; GALNT3 (Q14435): ppGalNAc-T3; GALNT4 (Q8N4A0): ppGalNAc-T4; GALNT6 (Q8NCL4): ppGalNAc-T6)
Natural substrates and products: UDP-N-acetyl-D-galactosamine + polypeptide -> UDP + N-acetyl-D-galactosaminyl-polypeptide (mucin-type O-linked glycosylation of serine or threonine residues)
Localisation: Golgi apparatus (immunocytochemical detection using an isozyme-specific mouse monoclonal antibody); distinct localisation of ppGalNAc-Ts in different breast cancer cell lines
Source tissue: breast cancer cell line (benign cell line HMT 3522, non-metastatic cell line BT 474, metastatic cell lines ZR75-1, T-47D, MCF-7); breast cancer cell line (ppGalNAc-T1 detection in all studied breast cancer cell lines); breast cancer cell line (ppGalNAc-T2 detection in all studied breast cancer cell lines); breast cancer cell line (ppGalNAc-T3 nearly undetectable in breast cancer cell line HMT-3522); breast cancer cell line (ppGalNAc-T4 undetectable in breast cancer cell line ZR75-1 cell); breast cancer cell line (ppGalNAc-T6 nearly undetectable in breast cancer cell line HMT-3522); BT-474 cell (very weak signal); BT-474 cell (weak signal); BT-474 cell (moderate signal); BT-474 cell (strong signal); BT-474 cell (very strong signal); HMT-3522 cell (weak signal); HMT-3522 cell (moderate signal); HMT-3522 cell (very weak signal, nearly undetectable); MCF-7 cell (very weak signal); MCF-7 cell (weak signal); MCF-7 cell (strong signal); T-47D cell (very weak signal); T-47D cell (weak signal); T-47D cell (moderate signal); T-47D cell (strong signal); ZR75-1 cell (weak signal); ZR75-1 cell (moderate signal); ZR75-1 cell (very strong signal)
Names used: GalNAc-T; polypeptide N-acetylgalactosaminyltransferase; ppGalNAc-T; UDP-N-alpha-D-galactosamine: polypeptide N-acetylgalactosaminyltransferase

Herr, P.; Korniychuk, G.; Yamamoto, Y.; Grubisic, K.; Oelgeschlaeger, M. Regulation of TGF-beta signalling by N-acetylgalactosaminyltransferase-like 1 (2008), Development, 135, 1813-1822.
Organisms: Xenopus laevis
Protein: isozymes xGalnt1, -4, -6, -7
Natural substrates and products: UDP-N-acetyl-D-galactosamine + polypeptide -> UDP + N-acetyl-D-galactosaminyl-polypeptide (mucin-type O-linked glycosylation of serine or threonine residues)
Substrates and products: UDP-GalNAc + polypeptide -> GalNAc-alpha-polypeptide + UDP (product: glycosylation at Thr or Ser)
Inhibitors (-): benzyl-N-acetyl-alpha-D-galactosaminide (benzyl-GalNAc, 2 mM over night in Hek293T cell culture, abolishes activity of transiently transfected xGalntl-1 in Hek293T cells like inhibition of Smad2 phosphorylation by ActR-IIB and induction of a migration shift of ActR-IIB and Alk-3)
Localisation: extracellular (based on detection of microinjected HA-tagged protein in the supernatant of dissociated animal ectodermal explants); Golgi apparatus (transient transfection of Flag-tagged version in COS-7 cells)
Source tissue: embryo (expression increases at later embryonal developmental stages); embryo (RT-PCR, xGalnt1, -6, -7 expression throughout early and late embryonal development); gastrula (RT-PCR, expression is restricted to dorsal marginal zones at embryonal stage 20); gastrula (RT-PCR, xGalnt1, -6, -7 expression in both, dorsal and ventral marginal zones at embryonal stage 20); neurula (RT-PCR, expression at embryonal stage 13 in anterior mesoderm and neural crest); tailbud stage (RT-PCR, expression at embryonal stage 27 excluded from the central area of the mediolateral spinal cord containing proliferating neuronal precursors); tailbud stage (RT-PCR, expression at embryonal stage 27 in forebrain); tailbud stage (RT-PCR, expression at embryonal stage 27 in neural crest cells that migrate into heart regions, branchial arches and heart anlage); tailbud stage (RT-PCR, expression at embryonal stage 27 in notochord (highest in posterior regions)); tailbud stage (RT-PCR, expression at embryonal stage 27 in the mantle (differentiating) territory of the mediolateral spinal cord)
Post-translational modification: proteolytic modification (assumed due to detection in supernatants of dissociated ectodermal cells at slightly lower molecular weight)
Variants: AA93-563 (abbreviated as sGalntl-1, N-terminal transmembrane domain replaced by the Chordin N-terminal leader peptide followed by Flag-tag, no enhanced secretion compared to wild-type, altered activity in Xenopus embryo, no interference with binding of ActRII-B to type I TGFbeta receptor proteins)
Molecular weight: in Western blot, slightly lower molecular weight of HA-tagged protein in the supernatant than in the cell pellet of dissociated animal ectodermal explants
Cloning: Flag-tagged xGalnt-6 in pCS2+ for eukaryotic expression; ORF of xGalntl-1, a C-terminal HA-tagged and a Flag-tagged version in pCS2+ for eukaryotic expression
Application: molecular biology (overexpression in eukaryotic cell culture leads to inhibition of Activin/Nodal pathway activity in vivo by interference with binding of ActR-IIB to type I TGFbeta receptor proteins that can mediate BMP as well as Nodal signalling)
Names used: N-acetylgalactosaminyltransferase-like 1; xGaltnl-1

Tenno, M.; Saeki, A.; Elhammer, A.P.; Kurosaka, A. Function of conserved aromatic residues in the Gal/GalNAc-glycosyltransferase motif of UDP-GalNAc:polypeptide N-acetylgalactosaminyltransferase 1 (2007), FEBS J., 274, 6037-6045.
Organisms: Rattus norvegicus
Protein: Galnt1 (Q10473) (GalNAc-T1)
Natural substrates and products: UDP-N-acetyl-D-galactosamine + polypeptide -> UDP + N-acetyl-D-galactosaminyl-polypeptide (mucin-type O-linked glycosylation of serine or threonine residues)
Substrates and products: UDP-GalNAc + apomucin -> UDP + GalNAc-mucin (apomucin is a deglycosylated bovine submaxillary mucin, mutants W328Y, W328F, W328A, W316H and W316A are inactive, mutants W316Y and W316F show 40% and 20% activity, respectively, relative to wild-type); UDP-GalNAc + GVVPTVVPG -> UDP + GVVP(GalNAc)TVVPG (GVVPTVVPG is a synthetic peptide with threonine as acceptor site, weaker acceptor substrate for wild-type and truncated version P-T1/delta42 as PPDAATAAPL); UDP-GalNAc + PPDAATAAPL -> UDP + PPDAA(GalNAc)TAAPL (PPDAATAAPL is a synthetic peptide with threonine as acceptor site, efficient acceptor substrate for wild-type and truncated version P-T1/delta42)
KM: for apomucin (13.6 +/-1.9 mg/ml, mutant F303L, 2.8 times higher than wild-type); for apomucin (17.4 +/-3.6 mg/ml, mutant W316Y, 3.6 times higher than wild-type); for apomucin (4.7 +/-0.1 mg/ml, truncated wild-type P-T1/delta42); for apomucin (43.9 +/-3.8 mg/ml, mutant W316F, 9.1 times higher than wild-type); for apomucin (5.0 +/-0.2 mg/ml, mutant Y302L); for apomucin (6.7 +/-1.7 mg/ml, mutant F325L, 1.4 times higher than wild-type); for apomucin (7.1 +/-0.4 mg/ml, mutant Y309L, 1.5 times higher than wild-type); KMs obtained using Lineweaver-Burk plot; the KMs for apomucin and the synthetic peptides, PPDAATAAPL and GVVPTVVPG, were measured in presence of 7.5 ยตM UDP-GalNAc; the KMs for UDP-GalNAc were measured in presence of 1.88 mg/ml apomucin; 0.35 mM for PPDAATAAPL (+/-0.05 mM, truncated wild-type P-T1/delta42); 1.74 mM for GVVPTVVPG (+/-0.3 mM, truncated wild-type P-T1/delta42); 5.1 mM for UDP-GalNAc (+/-0.8 mM, truncated wild-type P-T1/delta42); 5.2 mM for UDP-GalNAc (+/-0.1 mM, mutant Y302L); 6.2 mM for UDP-GalNAc (+/-0.6 mM, mutant F325L, 1.2 times higher than wild-type); 9 mM for UDP-GalNAc (+/-0.1 mM, mutant W316Y, 1.8 times higher than wild-type); 9.1 mM for UDP-GalNAc (+/-0.7 mM, mutant W316F, 1.8 times higher than wild-type); 13.5 mM for PPDAATAAPL (+/-0.7 mM, mutant W316Y, 38.5 times higher than wild-type); 14.2 mM for UDP-GalNAc (+/-1.1 mM, mutant F303L, 2.8 times higher than wild-type); 15.6 mM for PPDAATAAPL (+/-0.6 mM, mutant W316F, 44.6 times higher than wild-type); 16 mM for GVVPTVVPG (+/-0.3 mM, mutant W316Y, 9.2 times higher than wild-type); 16 mM for UDP-GalNAc (+/-0.3 mM, mutant Y309L, 3.2 times higher than wild-type); 17.6 mM for GVVPTVVPG (+/-0.5 mM, mutant W316F, 10.1 times higher than wild-type)
Variants: F303L (mutant of 40% activity relative to truncated wild-type using apomucin as acceptor substrate and of increased KM for both substrates); F325L (mutant of 60% activity relative to truncated wild-type using apomucin as acceptor substrate); all point mutants are mutants of the truncated wild-type P-T1-delta42 and were generated by site-directed mutagenesis on pInsProAdelta42; P-T1-delta42 (truncated GalNAc-T1 wild-type, deletion of the coding sequence for the cytoplasmic tail and the transmembrane domain, cDNA for insulin signal sequence and protein A IgG-binding domain fused to the 5ย-end); W316A (inactive mutant using apomucin as acceptor substrate); W316F (mutant of 20% activity relative to truncated wild-type using apomucin as acceptor substrate and of increased KMs for apomucin, UDP-GalNAc, and synthetic peptides, PPDAATAAPL and GVVPTVVPG); W316L (background level activity relative to truncated wild-type using apomucin as acceptor substrate); W316Y (mutant of 40% activity relative to truncated wild-type using apomucin as acceptor substrate and of increased KMs for apomucin, UDP-GalNAc, and synthetic peptides, PPDAATAAPL and GVVPTVVPG); W328A (inactive mutant using apomucin as acceptor substrate, low expression level); W328F (inactive mutant using apomucin as acceptor substrate); W328L (inactive mutant using apomucin as acceptor substrate); W328Y (inactive mutant using apomucin as acceptor substrate); Y302L (mutant of 80% activity relative to truncated wild-type using apomucin as acceptor substrate); Y309L (mutant of 40% activity relative to truncated wild-type using apomucin as acceptor substrate and of increased KM for both substrates)
Cloning: expression in COS7 cells as truncated version from pInsProA
Purification: recovery of the secreted recombinant proteins that harbour a protein A IgG-binding domain by IgG-Sepharose
Application: molecular biology (invariant residue Trp328 is essential for GalNAc-T enzymatic activity, residue Trp316 is important in the interaction with the acceptor polypeptide of GalNAc-T1)
Names used: GalNAc transferase; GalNAc-T; UDP-GalNAc:polypeptide N-acetylgalactosaminyltransferase

Wandall, H.H.; Irazoqui, F.; Tarp, M.A.; Bennett, E.P.; Mandel, U.; Takeuchi, H.; Kato, K.; Irimura, T.; Suryanarayanan, G.; Hollingsworth, M.A.; Clausen, H. The lectin domains of polypeptide GalNAc-transferases exhibit carbohydrate-binding specificity for GalNAc: lectin binding to GalNAc-glycopeptide substrates is required for high density GalNAc-O-glycosylation (2007), Glycobiology, 17, 374-387.
Organisms: Homo sapiens
Protein: GALNT2 (Q10471), GALNT1 (Q10472), GALNT4 (Q8N4A0), GALNT11 (Q8NCW6) (GALNT2 (Q10471): GalNAc-T2; GALNT1 (Q10472): GalNAc-T1; GALNT4 (Q8N4A0): GalNAc-T4; GALNT11 (Q8NCW6): GalNAc-T11)
Natural substrates and products: UDP-N-acetyl-D-galactosamine + polypeptide -> UDP + N-acetyl-D-galactosaminyl-polypeptide (mucin-type O-linked glycosylation of serine or threonine residues)
Substrates and products: erythropoietin T + UDP-Gal -> erythropoietin T-nGalNAc + UDP; erythropoietin T + UDP-Gal -> erythropoietin T-nGalNAc + UDP (also catalysed by mutants GalTNAc-T2-D458H and GalTNAc-T2-D541A); hCG-beta + UDP-Gal -> hCG-beta-nGalNAc + UDP; IgA hinge + UDP-Gal -> IgA hinge-nGal + UDP; IgA hinge + UDP-GalNAc -> IgA hinge-nGalNAc + UDP; IgA hinge + UDP-GalNAc -> IgA hinge-nGalNAc + UDP (GalTNAc-T11 incorporates only two GalNAc residues into IgA hinge peptide); IgA hinge + UDP-GalNAc -> IgA hinge-nGalNAc + UDP (mutant GalNAc-T2-D458H incorporates 1-2 fewer GalNAc residues than wild-type); IgA hinge-4GalNAc + UDP-GalNAc -> IgA hinge-nGalNAc + UDP; MUC1-2GalNAc, MUC2-6GalNAc, OSM fragments, hCG-beta are not substrates for GalNAc-T11; MUC1b' and hCG-beta are no substrates for GalNAc-T1; MUC1 + UDP-GalNAc -> MUC1-nGalNAc + UDP; MUC1 + UDP-GalNAc -> MUC1-nGalNAc + UDP (GalNAc-T4 lectin domain does not exhibit selective specificities for peptide sequences, or the density or pattern of GalNAc glycosylation, GalNAc-T4 lectin domain mediates GalNAc-glycopeptide substrate specificity); MUC1 + UDP-GalNAc -> MUC1-nGalNAc + UDP (mutant GalNAc-T2-D458H incorporates 1-2 fewer GalNAc residues than wild-type, GalNAc-T2 lectin domain does not exhibit selective specificities for peptide sequences, or the density or pattern of GalNAc glycosylation); MUC1-2GalNAc + UDP-GalNAc -> MUC1-nGalNAc + UDP; MUC1a' + UDP-GalNAc -> MUC1a'-nGalNAc + UDP; MUC1b' + UDP-GalNAc -> MUC1b'-nGalNAc + UDP; MUC2 + UDP-GalNAc -> MUC2-nGalNAc + UDP; MUC2-6GalNAc + UDP-GalNAc -> MUC2-nGalNAc + UDP; MUC7 + UDP-GalNAc -> MUC7-nGalNAc + UDP; OSM fragment + UDP-Gal -> OSM fragment-nGalNAc + UDP
Inhibitors (-): benzyl-alpha-GalNAc; D-galactose; EDTA (GalNAc-T4 enzyme and lectin domain; inhibition of GalNAc-T2 enzyme and lectin domain); GalNAc (inhibition for GalNAc-T2 lectin domain to bind GalNAc-MUC1; inhibition for GalNAc-T4 lectin domain to bind GalNAc-MUC1); methyl-alpha-Gal; methyl-beta-Gal; benzyl or phenyl alpha and beta-GalNAc compounds show higher inhibition for GalNAc-T2 to bind GalNAc-MUC1 than for isoform GalNAc-T4. No inhibition of GalNAc-T2 enzyme and lectin domain by glucose, GlcNAc or mannose; benzyl or phenyl alpha and beta-GalNAc compounds show weaker inhibition for GalNAc-T4 to bind GalNAc-MUC1 than for isoform GalNAc-T2. No inhibition of GalNAc-T4 enzyme and lectin domain by glucose, GlcNAc or mannose; o-nitrophenyl-alpha-GalNAc; o-nitrophenyl-beta-GalNAc; p-nitrophenyl-alpha-GalNAc; p-nitrophenyl-beta-GalNAc; phenyl-alpha-GalNAc; UDP-alpha-GalNAc
IC50: EDTA exhibits IC50 higher than 10 in all cases; EDTA exhibits IC50s higher than 10 in all cases; galactose and methyl-alpha/beta-Gal exhibit IC50 higher than 100 mM for GalNAc-T2 enzyme and lectin domain; galactose and methyl-alpha/beta-Gal exhibit IC50s higher than 100 mM for GalNAc-T4 lectin domain; GalNAc-T2 lectin domain exhibits no specificity for anomeric configuration of GalNAc according to simlar IC50s; GalNAc-T4 lectin domain exhibits no specificity for anomeric configuration of GalNAc according to simlar IC50s; glucose derivatives, lactose and UDP exhibit IC50 higher than 100 mM in all cases; glucose derivatives, lactose and UDP exhibit IC50s higher than 100 mM in all cases; UDP exhibits similar inhibitory effects on GalNAc-T2 and mutant GalNAc-T2-D458H; UDP-alpha-GalNAc exhibits IC50 higher than 100 mM for GalNAc-T2 lectin domain; 0.5 mM for o-nitrophenyl-alpha-GalNAc (GalNAc-MUC1 binding to biotinylated GalNAc-T4); 0.8 mM for p-nitrophenyl-beta-GalNAc (GalNAc-MUC1 binding to biotinylated GalNAc-T4); 1 mM for GalNAc (GalNAc-MUC1 binding to biotinylated GalNAc-T4); 1 mM for benzyl-alpha-GalNAc (GalNAc-MUC1 binding to biotinylated GalNAc-T4); 1 mM for phenyl-alpha-GalNAc (GalNAc-MUC1 binding to biotinylated GalNAc-T4); 1 mM for o-nitrophenyl-beta-GalNAc (GalNAc-MUC1 binding to biotinylated GalNAc-T4); 1 mM for p-nitrophenyl-alpha-GalNAc (GalNAc-MUC1 binding to biotinylated GalNAc-T4); 5 mM for phenyl-alpha-GalNAc (GalNAc-MUC1 binding to biotinylated GalNAc-T2); 5 mM for GalNAc (GalNAc-MUC1 binding to biotinylated GalNAc-T4 lectin domain); 5 mM for benzyl-alpha-GalNAc (GalNAc-MUC1 binding to biotinylated GalNAc-T4 lectin domain); 5 mM for phenyl-alpha-GalNAc (GalNAc-MUC1 binding to biotinylated GalNAc-T4 lectin domain); 5 mM for o-nitrophenyl-alpha-GalNAc (GalNAc-MUC1 binding to biotinylated GalNAc-T4 lectin domain); 7 mM for o-nitrophenyl-alpha-GalNAc (GalNAc-MUC1 binding to biotinylated GalNAc-T2); 8 mM for p-nitrophenyl-beta-GalNAc (GalNAc-MUC1 binding to biotinylated GalNAc-T4 lectin domain); 8 mM for ortho-nitrophenyl-beta-GalNAc (GalNAc-MUC1 binding to biotinylated GalNAc-T4 lectin domain); 10 mM for p-nitrophenyl-beta-GalNAc (GalNAc-MUC1 binding to biotinylated GalNAc-T2); 10 mM for o-nitrophenyl-beta-GalNAc (GalNAc-MUC1 binding to biotinylated GalNAc-T2); 10 mM for p-nitrophenyl-alpha-GalNAc (GalNAc-MUC1 binding to biotinylated GalNAc-T2); 10 mM for p-nitrophenyl-beta-GalNAc (GalNAc-MUC1 binding to biotinylated GalNAc-T2 lectin domain); 10 mM for p-nitrophenyl-alpha-GalNAc (GalNAc-MUC1 binding to biotinylated GalNAc-T2 lectin domain); 10 mM for para-nitrophenyl-alpha-GalNAc (GalNAc-MUC1 binding to biotinylated GalNAc-T4 lectin domain); 12 mM for o-nitrophenyl-alpha-GalNAc (GalNAc-MUC1 binding to biotinylated GalNAc-T2 lectin domain); 12 mM for o-nitrophenyl-beta-GalNAc (GalNAc-MUC1 binding to biotinylated GalNAc-T2 lectin domain); 15 mM for GalNAc (GalNAc-MUC1 binding to biotinylated GalNAc-T2); 15 mM for benzyl-alpha-GalNAc (GalNAc-MUC1 binding to biotinylated GalNAc-T2); 15 mM for phenyl-alpha-GalNAc (GalNAc-MUC1 binding to biotinylated GalNAc-T2 lectin domain); 20 mM for benzyl-alpha-GalNAc (GalNAc-MUC1 binding to biotinylated GalNAc-T2 lectin domain); 30 mM for UDP-alpha-GalNAc (GalNAc-MUC1 binding to biotinylated GalNAc-T4); 37 mM for GalNAc (GalNAc-MUC1 binding to biotinylated GalNAc-T2 lectin domain); 40 mM for methyl-beta-Gal (GalNAc-MUC1 binding to biotinylated GalNAc-T4); 50 mM for D-galactose (GalNAc-MUC1 binding to biotinylated GalNAc-T4); 50 mM for methyl-alpha-Gal (GalNAc-MUC1 binding to biotinylated GalNAc-T4); 50 mM for UDP-alpha-GalNAc (GalNAc-MUC1 binding to biotinylated GalNAc-T4 lectin domain); 65 mM for UDP-alpha-GalNAc (GalNAc-MUC1 binding to biotinylated GalNAc-T2)